# GlmR regulon

Organism: Shewanella putrefaciens CN-32
Source: RegPrecise 3
Regulator type: Transcription factor
Regulation mode: repressor
Size: 2 genes in 1 operons
Method: comparative genomics reconstruction; positions are relative to the first gene's start codon

Regulated operons:
Operon glmR-glmS
  Site: ATCTTTCGAATCGAAACTT at -33 (score 6.6)
  glmR (Sputcn32_3952): Transcriptional regulator of glmS gene, DeoR family
  glmS (Sputcn32_3951): Glucosamine--fructose-6-phosphate aminotransferase [isomerizing] (EC 2.6.1.16)

Biological process: Lipopolysaccharide biosynthesis
Effector: Glucosamine-6-phosphate
Regulator family: DeoR
Regulator locus tag: Sputcn32_3952
Regulog: GlmR - Shewanellaceae
